A mathematical model
Converted automatically from a diagram. The converter did not recognize some arrows, so a reaction below may stand for an inhibition or another kind of link.

Compartments: T cell receptor (TCR) subunits (size 1); Activation (size 1); TCR signaling  kinases (size 1); comp_3 (size 1); Positive regulation of   gene expression (size 1); MHC class II  molecules (size 1); Neutrophil activation (size 1); chemotaxis (size 1); Immunoglobulin  subunits (size 1); Negative regulation of  gene expression (size 1);  T cell surface  molecules (size 1); default (size 1)

Species
- LCK [default]: symbol species_0; initial 0; GeneID 3932
- CD8A [default]: symbol species_1; initial 0; GeneID 925
- IGHG4 [default]: symbol species_2; initial 0; GeneID 3503
- b120d [comp_3]: symbol species_3; initial 0
- FYN [default]: symbol species_4; initial 0; GeneID 2534
- HLA-DRB4 [default]: symbol species_5; initial 0; GeneID 3126
- b7705 [default]: symbol species_6; initial 0
- ZAP70 [default]: symbol species_7; initial 0; GeneID 7535
- IGHG1 [default]: symbol species_8; initial 0; GeneID 3500
- CD2 [default]: symbol species_9; initial 0; GeneID 914
- TRBC1
 [default]: symbol species_10; initial 0; GeneID 28639
- TRAC [default]: symbol species_11; initial 0; GeneID 28755
- HLA-DRA [default]: symbol species_12; initial 0; GeneID 3122
- MMP25
 [default]: symbol species_13; initial 0; GeneID 64386
- nsp10 [default]: symbol species_14; initial 0
- CD3G
 [default]: symbol species_15; initial 0; GeneID 917
- NKRF [default]: symbol species_16; initial 0; GeneID 55922
- cb65d [ T cell surface  molecules]: symbol species_17; initial 0
- d2540 [T cell receptor (TCR) subunits]: symbol species_18; initial 0
- LBP [default]: symbol species_19; initial 0; GeneID 3929
- CD4 [default]: symbol species_20; initial 0; GeneID 920
- b533f [MHC class II  molecules]: symbol species_21; initial 0
- IGLL1 [default]: symbol species_22; initial 0; GeneID 3543
- nsp9 [default]: symbol species_23; initial 0
- SARS-CoV-2 ORFs [default]: symbol species_24; initial 0
- HLA-DRB1 [default]: symbol species_25; initial 0; GeneID 3123
- CRP [default]: symbol species_26; initial 0; GeneID 1401
- PRG3 [default]: symbol species_27; initial 0; GeneID 10394
- HLA-DRB5 [default]: symbol species_28; initial 0; GeneID 3127
- NLRP1 [default]: symbol species_29; initial 0; GeneID 5725029
- b7f53 [Immunoglobulin  subunits]: symbol species_30; initial 0
- bebbf [chemotaxis]: symbol species_31; initial 0
- IL-6 [default]: symbol species_32; initial 0; GeneID 3569
- dbed0 [TCR signaling  kinases]: symbol species_33; initial 0
- IL-8 [default]: symbol species_34; initial 0; GeneID 3576
- IGHE [default]: symbol species_35; initial 0; GeneID 3497
- CD8A [default]: symbol species_36; initial 0; GeneID 926
- CD247 [default]: symbol species_37; initial 0; GeneID 919
- IGHG2 [default]: symbol species_38; initial 0; GeneID 3501
- IGLC2 [default]: symbol species_39; initial 0; GeneID 3538
- CD3E [default]: symbol species_40; initial 0; GeneID 916

Reactions
1. idea6a7587 (catalysis): SARS-CoV-2 ORFs [default] => b7705 [default]
2. acca6: NKRF [default] => b533f [MHC class II  molecules]
3. id2a0ea132: NKRF [default] => cb65d [ T cell surface  molecules]
4. cb292: NKRF [default] => d2540 [T cell receptor (TCR) subunits]
5. c049f: NKRF [default] => dbed0 [TCR signaling  kinases]
6. aa453: NKRF [default] => b7f53 [Immunoglobulin  subunits]
7. idd72cdda3 (biochemical reaction): NKRF [default] => b120d [comp_3]
8. aff81 (biochemical reaction): NKRF [default] => bebbf [chemotaxis]
9. id8e00894d (biochemical reaction): b7705 [default] => NKRF [default]

This is WP4884 (SBML model, repository wikipathways/SARS-CoV-2-WikiPathways).



Virus-host interactome and proteomic survey of PMBCs from COVID-19 patients reveal potential virulence factors influencing SARS-CoV-2 pathogenesis
[TRANSCRIPTION_TRANSLATION:idd72cdda3] Invalid interaction type. [TRANSCRIPTION_TRANSLATION:aff81] Invalid interaction type. [:bef00] Rotation of objects is not supported. Rotation=3.1380806120192792